MOT2 (SGD:S000000870)
GO-CAM causal activity model. Organism: Saccharomyces cerevisiae S288C.

Annotated activities:
- MOT2 acts in positive regulation of transcription elongation by RNA polymerase II [direct assay: PMID 21406554]
- MOT2 acts in deadenylation-independent decapping of nuclear-transcribed mRNA [mutant phenotype: PMID 15706350]
- MOT2 acts in protein ubiquitination (input CPX-1306) [direct assay: PMID 16926149]
- MOT2 acts in protein polyubiquitination (input JHD2) [mutant phenotype: PMID 19346402]
- MOT2 acts in proteasomal protein catabolic process [genetic interaction: PMID 24261871]
- MOT2 has ubiquitin protein ligase activity; input JHD2 [direct assay: PMID 19346402]
- MOT2 has ubiquitin protein ligase activity; input CPX-1306 [direct assay: PMID 16926149]
- MOT2 has zinc ion binding [automatically integrated combinatorial: PMID 30358795]
Other statements:
- MOT2 (located in cytoplasm) [direct assay: PMID 11889048]
- MOT2 (part of CCR4-NOT core complex) [physical interaction: PMID 10490603]